Relations of Homo sapiens PRKACB in HumanCyc, through Pathway Commons
These relations were computed from reaction records, so a cited paper may support only one of the underlying steps.

PRKACB catalyses a step that follows the step catalysed by OGA [PMID 11788610].